Text mining of the figure suggests these Homo sapiens genes: PTEN, TSC2, RHEB, SRSF1, MTOR, EIF4E

Caption: Alternative splicing regulation of the PI3K-mTOR pathway. Growth factors and cytokines activate receptor tyrosine kinases (RTKs) which in turn lead to activation of PI3K. PI3K phosphorylates phospholipids inducing the recruitment of Akt to the plasma membrane and its activation by PDK1. A splicing variant of the catalytic subunit of PI3K (p37 delta) is an active form that enhances PI3K activity. Akt phosphorylates and inactivates the tumor suppressor TSC2, which inhibits the small GTPase Rheb. GTP-bound Rheb can activate mTOR. mTORβ is an active splicing isoform of mTOR. mTOR phosphorylates S6K1 and 4E-PB1. 4E-BP1 phosphorylation induces its release from eIF4E, enhancing cap-dependent translation and malignant transformation. Oncogenic splicing factor SRSF1 can affect the alternative splicing of S6K1 inducing oncogenic short isoforms of this kinase (h6A, h6C) which bind mTOR and enhance 4E-BP1 phosphorylation and cap-dependent translation. Blue: tumor suppressors, red: oncogenes.
Paper: Regulation of the Ras-MAPK and PI3K-mTOR Signalling Pathways by Alternative Splicing in Cancer. Zahava Siegfried, et al. Int J Cell Biol. 2013;2013:568931. PMC3775402, Figure 2
Pathway figure: Alternative splicing regulation of the PI3K-mTOR pathway
